Complex: Igsf9b-Nlgn2-Magi2 complex
Organism: Rattus norvegicus
Source: CORUM 5.0

Subunits:
1. Igsf9b
2. Magi2
3. Nlgn2